Nbr1: innate immunity interactions
Curated in InnateDB. Organism: Mus musculus.

GABARAPL2 interacts with Nbr1 (physical association). anti tag coimmunoprecipitation, fibroblast, embryonic fibroblast cell line, PMID 19250911
Mapk14 interacts with Nbr1 (physical association). anti tag coimmunoprecipitation, fibroblast, kidney, PMID 20616007; affinity chromatography technology, PMID 20616007
Nbr1 interacts with MAP1LC3B (physical association). anti tag coimmunoprecipitation, fibroblast, embryonic fibroblast cell line, PMID 19250911
Spred2 interacts with Nbr1 (physical association). anti tag coimmunoprecipitation, fibroblast, kidney, PMID 19822672
Sqstm1 physically interacts with Nbr1 (physical interaction). pull down, PMID 20616007
Stat4 interacts with Nbr1 (transcriptional regulation; Nbr1 dna). chromatin immunoprecipitation array, CD4-positive helper T cell, PMID 19710469